Local Inflammation Induces Complement Crosstalk Which Amplifies the Antimicrobial Response
Local Inflammation Induces Complement Crosstalk Which Amplifies the Antimicrobial Response. Jing Zhang, et al. PLoS Pathog. 2009 Jan;5(1):e1000282. PMC2629585, F7

The upper panel illustrates the relationship between molecules involved in the classical pathway (green arrow), lectin pathway (red arrow), amplification pathway 1 (blue arrow), and 2 (brown arrow). In the lower panel, CRP and L-ficolin recruited to the bacterial surface by serum factors activate the classical and lectin complement pathways by interacting with C1 and MASP-2, which individually leads to the downstream events such as C4-cleavage and C3-deposition. The infection-inflammation condition triggers the CRP∶ficolin interaction, through which two autonomous amplification pathways emerge to boost antimicrobial activity of the classical (black upward arrow) and lectin-mediated (bold black upward arrow) complement pathways: (1) Amplification pathway 1 (blue arrow): PC→CRP→L-ficolin→MASPs→C4→C3→MAC; (2) Amplification pathway 2 (brown arrow): GlcNAc→L-ficolin→CRP→C1q,r,s→C4→C3→MAC.

Text mining of the figure suggests these Homo sapiens genes: CRP, C1S, C1R, C2, C3
